# lysine tRNA synthetase (Lysine--tRNA ligase, lysS, UniProt A6V187)

Organism: Pseudomonas paraeruginosa PA7
EC: 6.1.1.6
Copies in the complex: 2

## Reactions catalysed
L-Lysine + Adenosine triphosphate + Hydrogen Ion + tRNA(Lys) => Adenosine monophosphate + Pyrophosphate + L-Lysyl-tRNA(Lys)